S-adenosyl-L-methionine:3,3'-di-O-methyl-4alpha-mannobiose 1-O-methyltransferase
KEGG reaction R12632

[Equation]
S-Adenosyl-L-methionine + 3,3'-Di-O-methyl-4alpha-mannobiose <=> S-Adenosyl-L-homocysteine + 1,3,3'-Tri-O-methyl-4alpha-mannobiose

[Compounds]
  S-Adenosyl-L-methionine (C00019, C15H22N6O5S)
  S-Adenosyl-L-homocysteine (C00021, C14H20N6O5S)
  3,3'-Di-O-methyl-4alpha-mannobiose (C22291, C14H26O11)
  1,3,3'-Tri-O-methyl-4alpha-mannobiose (C22292, C15H28O11)

[Enzymes]
  MMP 1-O-methyltransferase (EC 2.1.1.365)

[Cross-references]
  RHEA: 62411
